# SEMA3G
Organism: Homo sapiens
Protein name: Semaphorin-3G

Receptors in cell-cell communication lists:
NRP2 (Neuropilin-2): listed by Baccin 2019 (via LIANA), CellTalkDB, ConnectomeDB2025, EMBRACE (via LIANA), LRdb, NicheNet v2, OmniPath ligrecextra, Ramilowski 2015, connectomeDB2020, iTALK; secreted ligand; inferred from the human pair; literature supported; PMID 19887479, 16098142, 27880905, 27439112
NRP2+PLXNA1: listed by CellChatDB (via LIANA), CellChatDB v2, Cellinker (via LIANA), LIANA consensus; SEMA3 signalling; secreted signaling; PMID 27533782
NRP2+PLXNA2: listed by CellChatDB (via LIANA), CellChatDB v2, Cellinker (via LIANA), LIANA consensus; SEMA3 signalling; secreted signaling; PMID 27533782
NRP2+PLXNA3: listed by CellChatDB (via LIANA), CellChatDB v2, Cellinker (via LIANA), LIANA consensus; SEMA3 signalling; secreted signaling; PMID 27533782
NRP2+PLXNA4: listed by CellChatDB (via LIANA), CellChatDB v2, Cellinker (via LIANA), LIANA consensus; SEMA3 signalling; secreted signaling; PMID 27533782
FCGR2A (Low affinity immunoglobulin gamma Fc region receptor II-a): listed by Cellinker (via LIANA), LIANA consensus, NicheNet v2
GP6 (Platelet glycoprotein VI): listed by Cellinker (via LIANA), LIANA consensus, NicheNet v2
LILRA3 (Leukocyte immunoglobulin-like receptor subfamily A member 3): listed by Cellinker (via LIANA), LIANA consensus, NicheNet v2
PLXNA1 (Plexin-A1): listed by ConnectomeDB2025, NicheNet v2; PMID 32365351
PLXNA4 (Plexin-A4): listed by ConnectomeDB2025, NicheNet v2; PMID 32365351
NRP2+PLXND1: listed by ICELLNET v2; Semaphorin; PMID 27880905
PLXNA2 (Plexin-A2): listed by NicheNet v2
PLXNA3 (Plexin-A3): listed by NicheNet v2
PLXND1 (Plexin-D1): listed by ConnectomeDB2025; inferred from the human pair; PMID 27880905